Operon: poxB-ltaE-ybjT
Species: Escherichia coli K-12 MG1655
Database: RegulonDB 14.5
Location: 906852-913814, reverse strand
Promoter sequences: the transcription start is the capital letter

Genes in order:
1. hcp (b0873): protein S-nitrosylase
2. hcr (b0872): NADH oxidoreductase
3. poxB (b0871): pyruvate oxidase
4. ltaE (b0870): low-specificity L-threonine aldolase
5. ybjT (b0869): putative NAD(P)-binding protein YbjT

Transcription units:
- poxB, ltaE, ybjT. Weak evidence.
- hcp, hcr, from promoter hcpp2 (sigma24), start -315 from hcp, sequence cgcggcgttttttaatgatctggcccgtgaactgattgctattatgttgatccctgggctGattcgccgcagccgctctac. Strong evidence, PMID 10651802, 16336047.
- ltaE, ybjT, from promoter ltaEp, start -26 from ltaE, sequence gacgcggtgatgaagtgatcgaactggcgaaaacaaactggctaaggtaaaaagggtggcAtttcccgtcataataaggac. Weak evidence.
- hcp, hcr, poxB, from promoter hcpp1, start -31 from hcp, sequence cttaaagttgcatgaaaaatcccttttatccccgcgttaagcgtcttaaccttaaacatgTatattaaatataactttaaa; activated by OxyR, NarP-phosphorylated, NarL-phosphorylated, FNR; repressed by NsrR. Weak evidence, PMID 26239124.
- poxB, from promoter poxBp2 (sigma38), start -27 from poxB, sequence ttagtgcctcctttctctcccatcccttccccctccgtcagatgaactaaacttgttaccGttatcacattcaggagatgg; activated by Cra, MarA, SoxS, ppGpp. Weak evidence, PMID 8022274, 33417680.
- hcp, hcr, from promoter hcpp1, start -31 from hcp, sequence cttaaagttgcatgaaaaatcccttttatccccgcgttaagcgtcttaaccttaaacatgTatattaaatataactttaaa; activated by OxyR, NarP-phosphorylated, NarL-phosphorylated, FNR; repressed by NsrR. Strong evidence, PMID 10651802, 22539721, 22092912.
- poxB, from promoter poxBp1 (sigma70), start -27 from poxB, sequence ttagtgcctcctttctctcccatcccttccccctccgtcagatgaactaaacttgttaccGttatcacattcaggagatgg; activated by Cra, SoxS, MarA, ppGpp. Weak evidence, PMID 8022274, 33417680.
